gibberellin biosynthesis I (non C-3, non C-13 hydroxylation)

Organisms with evidence: Lathyrus oleraceus, Cucurbita maxima, Arabidopsis thaliana, Triticum aestivum, Spinacia oleracea, Phaseolus coccineus, Oryza sativa
Source: MetaCyc

Reactions in order:
1. gibberellin A12 + oxygen + 2-oxoglutarate => gibberellin A15 (open lactone form) + CO2 + succinate (EC 1.14.11.-; RXN1F-162)
   enzyme: (gibberellin-12), 2-oxoglutarate:oxygen oxidoreductase [Pisum sativum], encoded by GA20ox (O04277)
   enzyme: (gibberellin-12), 2-oxoglutarate:oxygen oxidoreductase [Cucurbita maxima], encoded by GA20ox2 (O23762), GA20ox (Q39541)
   enzyme: (gibberellin-12), 2-oxoglutarate:oxygen oxidoreductase [Arabidopsis thaliana], encoded by GA20ox1 (At4g25420), GA20ox2 (At5g51810), GA20ox3 (At5g07200)
   enzyme: (gibberellin-12), 2-oxoglutarate:oxygen oxidoreductase [Triticum aestivum], encoded by GA20ox1D (O04705)
2. gibberellin A15 (open lactone form) + 2-oxoglutarate + oxygen => gibberellin A24 + succinate + CO2 + H2O (EC 1.14.20.-; RXN1F-163)
   enzyme: (gibberellin-15), 2-oxoglutarate:oxygen oxidoreductase [Cucurbita maxima], encoded by GA20ox (Q39541), GA20ox2 (O23762)
   enzyme: (gibberellin-15), 2-oxoglutarate:oxygen oxidoreductase [Arabidopsis thaliana], encoded by GA20ox1 (At4g25420), GA20ox2 (At5g51810), GA20ox3 (At5g07200)
   enzyme: (gibberellin-15), 2-oxoglutarate:oxygen oxidoreductase [Triticum aestivum], encoded by GA20ox1D (O04705)
   enzyme: (gibberellin-15), 2-oxoglutarate:oxygen oxidoreductase [Pisum sativum], encoded by GA20ox (O04277)
3. gibberellin A24 + oxygen + 2-oxoglutarate => H+ + gibberellin A25 + CO2 + succinate (EC 1.14.11.-; RXN1F-99)
   enzyme: (gibberellin-24), 2-oxoglutarate:oxygen oxidoreductase [Cucurbita maxima], encoded by GA20ox (Q39541)
   enzyme: gibberellin-24 dioxygenase [Arabidopsis thaliana], encoded by GA20ox2 (At5g51810), GA20ox3 (At5g07200)
4. gibberellin A25 + 2-oxoglutarate + oxygen => gibberellin A13 + succinate + CO2 (EC 1.14.11.-; RXN-6541)
   enzyme: gibberellin A25,oxoglutarate:oxygen oxidoreductase [Cucurbita maxima], encoded by GA3ox1 (O24417)
5. gibberellin A24 + oxygen + 2-oxoglutarate => H+ + gibberellin A9 + 2 CO2 + succinate (EC 1.14.11.-; RXN1F-164)
   enzyme: (gibberellin-24), 2-oxoglutarate:oxygen oxidoreductase [Pisum sativum], encoded by GA20ox (O04277)
   enzyme: (gibberellin-24), 2-oxoglutarate:oxygen oxidoreductase [Cucurbita maxima], encoded by GA20ox2 (O23762)
   enzyme: (gibberellin-24), 2-oxoglutarate:oxygen oxidoreductase [Triticum aestivum], encoded by GA20ox1D (O04705)
   enzyme: (gibberellin-24), 2-oxoglutarate:oxygen oxidoreductase [Arabidopsis thaliana], encoded by GA20ox3 (At5g07200), GA20ox2 (At5g51810)
   enzyme: gibberellin A24 oxidase [Arabidopsis thaliana], encoded by GA20ox1 (At4g25420)
   enzyme: gibberellin 20-oxidase [Arabidopsis thaliana], encoded by GA20ox4 (At1g60980)
   follows step 2
6. gibberellin A9 + 2-oxoglutarate + oxygen => gibberellin A4 + succinate + CO2 (EC 1.14.11.-; RXN1F-165)
   enzyme: (gibberellin-9),2-oxoglutarate:oxygen oxidoreductase (3β-hydroxylating) [Arabidopsis thaliana], encoded by GA3ox1 (At1g15550), GA3ox2 (At1g80340)
   enzyme: (gibberellin-9),2-oxoglutarate:oxygen oxidoreductase (3β-hydroxylating) [Triticum aestivum], encoded by GA3ox2-1 (Q3I411)
   enzyme: gibberellin A9,oxoglutarate:oxygen oxidoreductase [Cucurbita maxima], encoded by GA3ox1 (O24417)
   enzyme: (gibberellin-9),2-oxoglutarate:oxygen oxidoreductase (3β-hydroxylating) [Spinacia oleracea], encoded by GA3ox1 (Q8GSN7)
   enzyme: gibberellin 3-oxidase [Cucurbita maxima], encoded by GA3ox3 (Q8GT57)
   enzyme: (gibberellin-9),2-oxoglutarate:oxygen oxidoreductase (3β-hydroxylating) [Phaseolus coccineus], encoded by GA3ox1 (Q4A3R2)
   enzyme: GA9 3β-hydroxylase [Oryza sativa], encoded by GA3ox1 (Q94IE3)
7. gibberellin A24 + 2-oxoglutarate + oxygen => gibberellin A36 + succinate + CO2 (EC 1.14.11.-; RXN-6523)
   enzyme: gibberellin A24,oxoglutarate:oxygen oxidoreductase [Cucurbita maxima], encoded by GA3ox1 (O24417)
   enzyme: (gibberellin-24),2-oxoglutarate:oxygen oxidoreductase (3β-hydroxylating) [Arabidopsis thaliana], encoded by GA3ox1 (At1g15550)
   follows step 2

Genes (10): GA20ox, GA20ox2, GA20ox1, GA20ox3, GA20ox1D, GA3ox1, GA20ox4, GA3ox2-1, GA3ox3, GA3ox2

Identifier: PWY-5070
Synonyms: gibberellin biosynthesis I (late C-3 hydroxylation); gibberellin biosynthesis I (late C-13 hydroxylation)
Pathway class: Gibberellin biosynthesis
Part of: superpathway of gibberellin biosynthesis
Linked pathways: gibberellin A12 -> gibberellin A12 biosynthesis
Expected taxonomic range: Viridiplantae
